Organism: Saccharomyces cerevisiae S288C
Source: Saccharomyces Genome Database

Repressed targets (1):
- CDH1 (YGL003C), Cdh1p: Western blot

Regulator: UBA1
Regulator gene: YKL210W, E1 ubiquitin-activating protein UBA1
